# DNA-binding protein inhibitor ID1
KEGG ortholog K04680
Symbol: ID1

## Pathways
Rap1 signaling pathway (map04015)
TGF-beta signaling pathway (map04350)
Hippo signaling pathway (map04390)
Signaling pathways regulating pluripotency of stem cells (map04550)

## Functional classification
KEGG Orthology (KO) > Brite Hierarchies > Protein families: genetic information processing > Transcription factors
Transcription factors > Eukaryotic type > Basic helix-loop-helix (bHLH) > HLH domain only

## Genes in model organisms
Homo sapiens (human): ID1, ID2, ID3, ID4
Mus musculus (house mouse): Id1, Id2
Rattus norvegicus (rat): Id1
Danio rerio (zebrafish): id1

## References
Ruzinova MB and Benezra R. Id proteins in development, cell cycle and cancer. Trends Cell Biol 13:410-8 (2003) doi:10.1016/S0962-8924(03)00147-8
